ModelSEED model template for mycobacteria. Each reaction is followed by the functional roles that bring it into a model.

DMAPP + p-hydroxyphenylpyruvate <=> PPi + 3-Dimethylallyl-4-hydroxyphenylpyruvate (rxn04578; conditional)
  requires: 4-hydroxyphenylpyruvate 3-dimethylallyltransferase (EC 2.5.1.111)
O2 + 3-Dimethylallyl-4-hydroxyphenylpyruvate <=> CO2 + 3-Dimethylallyl-4-hydroxymandelic acid (rxn04579; gapfilling)
O2 + 3-Dimethylallyl-4-hydroxymandelic acid <=> H2O + CO2 + 3-Dimethylallyl-4-hydroxybenzoate (rxn04580; gapfilling)
Novobiocic acid + dTDP-5-dimethyl-L-lyxose <=> H+ + dTDP + Desmethyldescarbamoylnovobiocin (rxn04586; conditional)
S-Adenosyl-L-methionine + Desmethyldescarbamoylnovobiocin <=> S-Adenosyl-homocysteine + H+ + Descarbamoylnovobiocin (rxn04587; conditional)
  requires: demethyldecarbamoylnovobiocin O-methyltransferase (EC 2.1.1.285)
Carbamoylphosphate + Descarbamoylnovobiocin <=> Phosphate + Novobiocin (rxn04588; conditional)
Chlorobiocic acid + dTDP-5-dimethyl-L-lyxose <=> H+ + dTDP + Novclobiocin 105 (rxn04589; gapfilling)
S-Adenosyl-L-methionine + Novclobiocin 105 <=> S-Adenosyl-homocysteine + H+ + Novclobiocin 104 (rxn04590; gapfilling)
ATP + 3-Amino-4,7-dihydroxy-8-methylcoumarin + 3-Methylpyrrole-2,4-dicarboxylic acid <=> PPi + AMP + Coumeroic acid (rxn04592; gapfilling)
ATP + 3-Amino-4,7-dihydroxy-8-methylcoumarin + Coumeroic acid <=> PPi + AMP + Coumermic acid (rxn04593; gapfilling)
2 S-Adenosyl-L-methionine + Coumermic acid + 2 dTDP-5-dimethyl-L-lyxose <=> 2 S-Adenosyl-homocysteine + 4 H+ + 2 dTDP + Coumermycin D (rxn04584; gapfilling)
FAD + L-Prolyl-[pcp] <=> H+ + FADH2 + 2-Pyrroline-2-carboxyl-[pcp] (rxn07151; gapfilling)

These steps belong to the pathway Novobiocin biosynthesis.